Pathway: pectin degradation
Organism: Sitophilus oryzae (Rice weevil) (Curculio oryzae)

Class: Glycan metabolism

Sub-pathway: 2-dehydro-3-deoxy-D-gluconate from pectin
Step 1 of 5: Pectinesterase, gene CE8-1, UniProt E7CIP7, EC 3.1.1.11
  [(1->4)-alpha-D-galacturonosyl methyl ester](n) + n H2O = [(1->4)-alpha-D-galacturonosyl](n) + n methanol + n H(+) [RHEA:22380] PMID:16341253
  Location: Secreted
  Evidence for the pathway: experimental (PMID:16341253)
